Regulon: FadR regulon
Species: Moritella sp. PE36
Database: RegPrecise 3
Biological process: Fatty acid degradation
Effector: Palmitoyl-CoA; Oleoyl-CoA
Regulator family: GntR/Others
Regulator locus tag: PE36_14144
Regulog: FadR - Psychromonadaceae/Aeromonadales
Regulator type: Transcription factor
Regulation mode: repressor (activator)
Size: 3 genes in 2 operons
Method: comparative genomics reconstruction; positions are relative to the first gene's start codon

Regulated operons:
- fadI-fadJ. Site: ATGAGGTCTGACCTCTT at -42 (score 5.2). Genes: fadI (PE36_17987): 3-ketoacyl-CoA thiolase (EC 2.3.1.16) @ Acetyl-CoA acetyltransferase (EC 2.3.1.9); fadJ (PE36_17982): FadJ component of anaerobic fatty acid oxidation complex.
- fadE. Site: TTCTGGTCTGACCTCTG at -54 (score 5.2). Genes: fadE (PE36_21579): Acyl-CoA dehydrogenase, short-chain specific (EC 1.3.99.2).
